CCNDBP1: innate immunity interactions
Curated in InnateDB. Organism: Homo sapiens.

AMPD2 interacts with CCNDBP1 (physical association). two hybrid, PMID 25416956
ATP4B interacts with CCNDBP1 (physical association). two hybrid, PMID 25416956